Event Timing in Associative Learning
Event Timing in Associative Learning: From Biochemical Reaction Dynamics to Behavioural Observations. Ayse Yarali, et al. PLoS One. 2012;7(3):e32885. PMC3316544, Figure 2

In a variety of associative learning systems, a potential coincidence between the trained stimulus and the reinforcement is detected at the pre-synapse by a particular kind of adenylate cyclase. The stimulus acts on the respective neurons, raising the intracellular Ca++ concentration. The reinforcement induces the release of a transmitter that binds to its respective G protein coupled receptors (GPCR) on the very same neurons and activates the G protein (G*). If stimulus and reinforcement are appropriately timed, the two types of input act synergistically on the adenylate cyclase (AC*), triggering cAMP signalling, and thus lead to the strengthening of the output from these neurons to the respective conditioned behaviour pathway.

Candidate Homo sapiens genes, from OCR of the figure and alias matching: ADCY6, ADCY5, ADCY7, ADCY9, ADCY1, NMUR1, ADCY10, ADCY4, ADCY2, ADCY8, ADCY3
